Illustration of the transcriptional changes of selected inflammatory TF pathway components during decidualization that represent the proposed STAT-to-NFKB transition
Decidualization of Human Endometrial Stromal Fibroblasts is a Multiphasic Process Involving Distinct Transcriptional Programs. Kalle T. Rytkönen, et al. Reprod Sci. 2019 Mar;26(3):323-336. PMC6728557, Figure 6

Illustration of the transcriptional changes of selected inflammatory TF pathway components during decidualization that represent the proposed STAT-to-NF-κB transition. Activatory STATs and repressory NF-κB pathway TFs are upregulated in the early phase and downregulated in the late phase. The late-phase release of NF-κB repression suggests autonomous NF-κB-mediated anticipation of progesterone withdrawal toward the end of the menstrual cycle. Late-phase upregulation of repressory NF-κB pathway decoy receptors (such as TNFRSFs) may constitute a distinct regulatory loop to counteract proapoptotic effects of inflammation. This late-phase effect is directly amenable for extracellular modification from other cell types such as trophoblasts and thus may be linked to maintenance of pregnancy. NF-κB indicates nuclear factor κB; STAT, signal transducer and activator of transcription; TF, transcription factor.

Automatic matches of the figure's words to Homo sapiens gene names (unchecked): NFKB1, NFKB2, REL, RELA, RELB, STAT1, STAT5A, STAT6, STAT2, STAT3, STAT4, STAT5B, DSC3
